MNXR137550: Mycolic-Acid-Condensation

Reaction: alpha-meroacyl-3-AMP (MNXM10676) + Carboxy hexacosanoyl-CoA (MNXM2219) + H2O (WATER) = CO2 (MNXM13) + CoA (MNXM727276) + AMP (MNXM728294) + alpha-meroacyl-3-mycolate (MNXM8291)
Not balanced or not checked.
Compounds:
- alpha-meroacyl-3-AMP (MNXM10676; seedM:cpd16908)
- Carboxy hexacosanoyl-CoA (MNXM2219; biggM:chexccoa)
- H2O (WATER; mnx:WATER), H2O, charge 0, SMILES [H]O[H]
- CO2 (MNXM13; chebi:16526), CO2, charge 0, SMILES O=C=O
- CoA (MNXM727276; chebi:57287), C21H32N7O16P3S, charge -4, SMILES CC(C)(COP(=O)([O-])OP(=O)([O-])OC[C@H]1O[C@@H](N2C=NC3=C2N=CN=C3N)[C@H](O)[C@@H]1OP(=O)([O-])[O-])[C@@H](O)C(=O)NCCC(=O)NCCS
- AMP (MNXM728294; chebi:456215), C10H12N5O7P, charge -2, SMILES NC1=NC=NC2=C1N=CN2[C@@H]1O[C@H](COP(=O)([O-])[O-])[C@@H](O)[C@H]1O
- alpha-meroacyl-3-mycolate (MNXM8291; seedM:cpd16903)

The same reaction in each source database:
- ModelSEED rxn13509 (Mycolic-Acid-Condensation; MYCON2): H2O + carboxy hexacosanoyl-CoA + alpha-meroacyl-3-AMP = CoA + CO2 + AMP + alpha-meroacyl-3-mycolate
